Kinetic measurements of one enzymatic reaction
Arabidopsis thaliana: cinnamoyl-CoA reductase (EC 1.2.1.44).
  - reverse direction; rate law Michaelis-Menten; recombinant; pH 6.5, 30 °C; concentration(unknown compound) 0.00016 M, kcat 0.13 s^-1, kcat/Km(Caffeoyl-CoA) 1.787e+04 M^-1 s^-1, concentration(NADPH) 0.0024 mg/ml, Vmax 3.4e-06 ± 2e-07 katal g^-1, Km(Caffeoyl-CoA) 7.1e-06 ± 1e-06 M, concentration(Caffeoyl-CoA) 2e-06 to 8e-05 M
Arabidopsis thaliana: cinnamoyl-CoA reductase (EC 1.2.1.44), CCR1 (Q9S9N9). Source: Two cinnamoyl-CoA reductase (CCR) genes from Arabidopsis thaliana are differentially expressed during development and in response to infection with pathogenic bacteria (PMID 11430991).
  - reverse direction; recombinant; pH 6.25, 30 °C; concentration(NADPH) 0.0001 M, Km(Caffeoyl-CoA) 1.25e-05 M, kcat/Km(Caffeoyl-CoA) 2833 M^-1 s^-1, kcat 0.03633 s^-1
Arabidopsis thaliana: cinnamoyl-CoA reductase (EC 1.2.1.44), CCR2 (Q9SAH9). Source: Two cinnamoyl-CoA reductase (CCR) genes from Arabidopsis thaliana are differentially expressed during development and in response to infection with pathogenic bacteria (PMID 11430991).
  - reverse direction; recombinant; pH 6.25, 30 °C; kcat/Km(Caffeoyl-CoA) 2833 M^-1 s^-1, kcat 0.0145 s^-1, Km(Caffeoyl-CoA) 5.16e-06 M, concentration(NADPH) 0.0001 M

Reaction: NADP+ + Coenzyme A + Caffeic aldehyde <-> H+ + NADPH + Caffeoyl-CoA (SABIO-RK)